Organism: Buchnera aphidicola subsp. Schizaphis graminum (strain Sg)

Sub-pathway: nicotinate D-ribonucleotide from nicotinate
Step 1 of 1: Nicotinate phosphoribosyltransferase, gene pncB (BUsg_349), UniProt Q8K9I6, EC 6.3.4.21
  5-phospho-alpha-D-ribose 1-diphosphate + nicotinate + ATP + H2O = nicotinate beta-D-ribonucleotide + ADP + phosphate + diphosphate [RHEA:36163]
  Function: Catalyzes the synthesis of beta-nicotinate D-ribonucleotide from nicotinate and 5-phospho-D-ribose 1-phosphate at the expense of ATP.
  Evidence for the pathway: by sequence model

Sub-pathway: deamido-NAD(+) from nicotinate D-ribonucleotide
Step 1 of 1: Probable nicotinate-nucleotide adenylyltransferase, gene nadD (BUsg_431), UniProt Q8K9B7, EC 2.7.7.18
  nicotinate beta-D-ribonucleotide + ATP + H(+) = deamido-NAD(+) + diphosphate [RHEA:22860]
  Evidence for the pathway: by sequence model

Sub-pathway: NAD(+) from deamido-NAD(+) (ammonia route)
Step 1 of 1: NH(3)-dependent NAD(+) synthetase, gene nadE (BUsg_168), UniProt Q8K9W7, EC 6.3.1.5
  deamido-NAD(+) + NH4(+) + ATP = AMP + diphosphate + NAD(+) + H(+) [RHEA:21188]
  Function: Catalyzes the ATP-dependent amidation of deamido-NAD to form NAD. Uses ammonia as a nitrogen source.
  Evidence for the pathway: by sequence model

Pathway: NAD(+) biosynthesis (cofactor biosynthesis) in Buchnera aphidicola subsp. Schizaphis graminum (strain Sg).
